L-Glutamyl-BtrI-Acyl-Carrier-Prtoeins (cpd27363) in ModelSEED biochemistry

formula C5H8NO3RS, charge 0; SMILES *SC(=O)CC[C@H]([NH3+])C(=O)[O-]

Synonyms: an L-glutamyl-[BtrI L-glutamyl-carrier protein]

MetaCyc L-Glutamyl-BtrI-Acyl-Carrier-Prtoeins

Formed in:
- ATP + L-Glutamate + BtrI-Acyl-Carrier-Proteins <=> ADP + Phosphate + L-Glutamyl-BtrI-Acyl-Carrier-Prtoeins (rxn23473, EC 6.2.1.-)
Consumed in:
- L-Glutamyl-BtrI-Acyl-Carrier-Prtoeins <=> CO2 + GABA-ACP (rxn23474, EC 4.1.1.-, 4.1.1.95)